pyruvate fermentation to ethanol II in Zea mays
Subsystem of Published model iRS1563, a genome-scale metabolic model of Zea mays. It holds 1 reaction and 13 genes.
The model file names no subsystems; reactions are grouped by the subsystem or pathway that their identifiers have in BiGG, VMH, KEGG or MetaCyc, so a group may be only a fragment of its pathway.

1. pyruvate carboxy-lyase (acetaldehyde-forming)
   Pyruvate + H+ <=> CO2 + Acetaldehyde  (cytoplasm)
   Genes: LOC100280338 [GRMZM2G430680] or LOC103651634 [GRMZM2G021422] or LOC103627780 [GRMZM2G404762] or LOC103627780 [GRMZM2G404762] or LOC100282615 [GRMZM2G051262] or GRMZM2G068378 or LOC100282635 [GRMZM2G068710] or LOC103627780 [GRMZM2G404762] or LOC100280338 [GRMZM2G430680] or LOC103627780 [GRMZM2G404762] or LOC103627780 [GRMZM2G404762] or LOC103627568 [GRMZM2G075265] or LOC100382408 [GRMZM2G130046] or LOC100382408 [GRMZM2G130046] or LOC100192061 [GRMZM2G100652] or LOC100384825 [GRMZM2G056036] or LOC100192477 [GRMZM2G000937] or LOC100193858 [GRMZM2G048762] or LOC100278369 [GRMZM2G023884]